MIF4GD: innate immunity interactions
Curated in InnateDB. Organism: Homo sapiens.

- HDAC4 physically associates with MIF4GD (physical association). coimmunoprecipitation, epithelial cell, embryonic kidney cell line, PMID 21988832
- HDAC4 physically associates with MIF4GD (physical association). pull down, epithelial cell, embryonic kidney cell line, PMID 21988832